One subsystem of Thomas2014 - The effect of aspirin resistance on platelet metabolism (constraint-based modelling) (BioModels MODEL1401290000), a genome-scale metabolic model of an unnamed organism: 16 reactions and 3 genes.

1. carnitine O-palmitoyltransferase, EC 2.3.1.21
   Palmitoyl-CoA (n-C16:0CoA) cytosol + L-Carnitine cytosol -> L-Palmitoylcarnitine cytosol + Coenzyme A cytosol  (cytosol)
   Genes: 1374

2. carnitine O-acetyltransferase, EC 2.3.1.7
   Acetyl-CoA cytosol + L-Carnitine cytosol <-> O-Acetylcarnitine cytosol + Coenzyme A cytosol  (cytosol)

3. C160 transport into the mitochondria
   L-Palmitoylcarnitine cytosol [cytosol] -> L-Palmitoylcarnitine mitochondria [mitochondrion]
   Genes: 788

4. C160 transport into the mitochondria, EC 2.3.1.21
   L-Palmitoylcarnitine mitochondria + Coenzyme A mitochondria -> L-Carnitine mitochondria + Palmitoyl-CoA (n-C16:0CoA) mitochondria  (mitochondrion)
   Genes: 1376

5. carnitine O-stearoyl transferase
   Stearoyl-CoA (n-C18:0CoA) cytosol + L-Carnitine cytosol -> Coenzyme A cytosol + stearoylcarnitine cytosol  (cytosol)
   Genes: 1374

6. C180 transport into the mitochondria
   stearoylcarnitine cytosol [cytosol] -> stearoylcarnitine mitochondria [mitochondrion]
   Genes: 788

7. carnitine O-stearoyl transferase
   stearoylcarnitine mitochondria + Coenzyme A mitochondria -> L-Carnitine mitochondria + Stearoyl-CoA (n-C18:0CoA) mitochondria  (mitochondrion)
   Genes: 1376

8. carnitine octadecenoyl transferase
   L-Carnitine cytosol + Octadecenoyl-CoA (n-C18:1CoA) cytosol -> Coenzyme A cytosol + octadecenoyl carnitine cytosol  (cytosol)
   Genes: 1374

9. C181 transport into the mitochondria
   octadecenoyl carnitine cytosol [cytosol] -> octadecenoyl carnitine mitochondria [mitochondrion]
   Genes: 788

10. carnitine octadecenoyl transferase
   Coenzyme A mitochondria + octadecenoyl carnitine mitochondria -> L-Carnitine mitochondria + Octadecenoyl-CoA (n-C18:1CoA) mitochondria  (mitochondrion)
   Genes: 1376

11. carnitine C20:4 transferase
   C20:4-CoA cytosol + L-Carnitine cytosol -> C20:4 carnitine cytosol + Coenzyme A cytosol  (cytosol)
   Genes: 1374

12. arachidonic acid transport into the mitochondria
   C20:4 carnitine cytosol [cytosol] -> C20:4 carnitine mitochondria [mitochondrion]

13. arachidonic acid transport into the mitochondria
   C20:4 carnitine mitochondria + Coenzyme A mitochondria -> C20:4-CoA mitochondria + L-Carnitine mitochondria  (mitochondrion)
   Genes: 1376

14. carnitine O-palmitoyltransferase
   linoleic coenzyme A cytosol + L-Carnitine cytosol -> Linoleyl carnitine cytosol + Coenzyme A cytosol  (cytosol)
   Genes: 1374

15. transport into the mitochondria (carnitine)
   Linoleyl carnitine cytosol [cytosol] -> Linoleyl carnitine mitochondria [mitochondrion]
   Genes: 788

16. carnitine transferase
   Linoleyl carnitine mitochondria + Coenzyme A mitochondria -> L-Carnitine mitochondria + linoleic coenzyme A mitochondria  (mitochondrion)
   Genes: 1376

Genes: 1374, 1376, 788

Subsystem: Carnitine shuttle